One subsystem of Published model iAN840m, a genome-scale metabolic model of an organism that the file does not name: 1 reaction and 1 gene.
The model file names no subsystems; reactions are grouped by the subsystem or pathway that their identifiers have in BiGG, VMH, KEGG or MetaCyc, so a group may be only a fragment of its pathway.

1. Trans aconitate methyltransferase, EC 2.1.1.144
   trans Aconitate + S Adenosyl L methionine → E 3 carboxy 2 pentenedioate 6 methyl ester + S Adenosyl L homocysteine  (cytosol)
   Genes: tam

Subsystem: Alternate Carbon